Data on one enzyme class from the literature (BRENDA) (part 7 of 19)
Reaction: D-tryptophan + O2 = N-formyl-D-kynurenine
IC50 in Homo sapiens: 0.000055 mM for 4-(benzylamino)-3-hydroxy-2,2-dimethyl-3,4-dihydro-2H-benzo[g]chromene-5,10-dione (pH and temperature not specified in the publication) [John 2010]; 0.00013 mM for 4-(butylamino)-3-hydroxy-2,2-dimethyl-3,4-dihydro-2H-benzo[g]chromene-5,10-dione (pH and temperature not specified in the publication) [John 2010]; 0.00019 mM for 6-hydroxy-2,2-dimethyl-3,4-dihydro-2H-benzo[g]chromene-5,10-dione (pH and temperature not specified in the publication) [John 2010]; 0.00025 mM for 4-(benzylamino)-3-hydroxy-2,2-dimethyl-3,4-dihydro-2H-benzo[g]chromene-5,10-dione (pH and temperature not specified in the publication) [John 2010]; 0.00036 mM for 3-hydroxy-2,2-dimethyl-4-(morpholin-4-yl)-3,4-dihydro-2H-benzo[g]chromene-5,10-dione (pH and temperature not specified in the publication) [John 2010]; 0.00088 mM for gamma-glutamyl-S-(3-methyl-1,4-dioxo-1,4-dihydronaphthalen-2-yl)cysteinylglycine (pH and temperature not specified in the publication) [John 2010]; 0.00099 mM for naphthalene-1,4-dione (pH and temperature not specified in the publication) [John 2010]; 0.0011 mM for 2-methylnaphthalene-1,4-dione (pH and temperature not specified in the publication) [John 2010]; 0.002 mM for 8-hydroxy-2,2-dimethyl-2H-benzo[g]chromene-5,10-dione (pH and temperature not specified in the publication) [John 2010]; 0.00292 mM for 9-methoxy-2,2-dimethyl-2H-benzo[g]chromene-5,10-dione (pH and temperature not specified in the publication) [John 2010]; 0.00396 mM for 3-hydroxy-4-methoxy-2,2-dimethyl-2H-benzo[g]chromene-5,10-dione (pH and temperature not specified in the publication) [John 2010]; 0.00495 mM for 2,2-dimethyl-1a,9b-dihydro-2H-benzo[g]oxireno[c]chromene-4,9-dione (pH and temperature not specified in the publication) [John 2010]; 0.026 mM for 4-fluoro-2-(1H-pyrazol-3-yl)phenol (pH and temperature not specified in the publication) [John 2010]; 0.038 mM for 4-[2-(methylsulfanyl)phenyl]-1H-imidazole (pH and temperature not specified in the publication) [John 2010]; 0.073 mM for 4-[3-(methylsulfanyl)phenyl]-1H-imidazole (pH and temperature not specified in the publication) [John 2010]; 0.179 mM for 4-(2-fluorophenyl)-1H-imidazole (pH and temperature not specified in the publication) [John 2010]; 0.422 mM for 4-(thiophen-2-yl)-1H-imidazole (pH and temperature not specified in the publication) [John 2010]; 0.825 mM for 3-(1H-imidazol-4-yl)benzaldehyde (pH and temperature not specified in the publication) [John 2010]; 0.0093 mM for Berberine (pH and temperature not specified in the publication) [Yu 2010]
IC50 in Homo sapiens: 0.0002 mM for (E)-4-(isopropylimino)-2-methylnaphthalen-1(4H)-one (in potassium phosphate buffer (100 mM, pH 6.5) ascorbic acid (20 mM), catalase (200 units/ml), methylene blue (0.01 mM), at 37°C) [Roehrig 2010]; 0.00045 mM for (4E,4'E)-4,4'-bis(isopropylimino)-2,2'-binaphthyl-1,1'-(4H,4'H)-dione (in potassium phosphate buffer (100 mM, pH 6.5) ascorbic acid (20 mM), catalase (200 units/ml), methylene blue (0.01 mM), at 37°C) [Roehrig 2010]; 0.00052 mM for (4E,4'E)-4,4'-bis(pentan-3-ylimino)-2,2'-binaphthyl-1,1'-(4H,4'H)-dione (in potassium phosphate buffer (100 mM, pH 6.5) ascorbic acid (20 mM), catalase (200 units/ml), methylene blue (0.01 mM), at 37°C) [Roehrig 2010]; 0.0015 mM for naphthalene-1,4-diol (in potassium phosphate buffer (100 mM, pH 6.5) ascorbic acid (20 mM), catalase (200 units/ml), methylene blue (0.01 mM), at 37°C) [Roehrig 2010]; 0.0025 mM for 4-(isopropylamino)-1-naphthol (in potassium phosphate buffer (100 mM, pH 6.5) ascorbic acid (20 mM), catalase (200 units/ml), methylene blue (0.01 mM), at 37°C) [Roehrig 2010]; 0.0025 mM for 4-(benzylamino)-1-naphthol (in potassium phosphate buffer (100 mM, pH 6.5) ascorbic acid (20 mM), catalase (200 units/ml), methylene blue (0.01 mM), at 37°C) [Roehrig 2010]; 0.003 mM for 4-amino-1-naphthol (in potassium phosphate buffer (100 mM, pH 6.5) ascorbic acid (20 mM), catalase (200 units/ml), methylene blue (0.01 mM), at 37°C) [Roehrig 2010]; 0.003 mM for 5-amino-8-hydroxyquinoline (in potassium phosphate buffer (100 mM, pH 6.5) ascorbic acid (20 mM), catalase (200 units/ml), methylene blue (0.01 mM), at 37°C) [Roehrig 2010]; 0.003 mM for 4-(2-(diethylamino)ethylamino)-1-naphthol (in potassium phosphate buffer (100 mM, pH 6.5) ascorbic acid (20 mM), catalase (200 units/ml), methylene blue (0.01 mM), at 37°C) [Roehrig 2010]; 0.0035 mM for 4-(pent-3-ylamino)-1-naphthol (in potassium phosphate buffer (100 mM, pH 6.5) ascorbic acid (20 mM), catalase (200 units/ml), methylene blue (0.01 mM), at 37°C) [Roehrig 2010]; 0.004 mM for 4-(tert-butylamino)naphthalen-1-ol (in potassium phosphate buffer (100 mM, pH 6.5) ascorbic acid (20 mM), catalase (200 units/ml), methylene blue (0.01 mM), at 37°C) [Roehrig 2010]; 0.0045 mM for 4-(propylamino)-1-naphthol (in potassium phosphate buffer (100 mM, pH 6.5) ascorbic acid (20 mM), catalase (200 units/ml), methylene blue (0.01 mM), at 37°C) [Roehrig 2010]; 0.005 mM for 4-(1H-1,2,3-triazol-5-yl)pyridine (in potassium phosphate buffer (100 mM, pH 6.5) ascorbic acid (20 mM), catalase (200 units/ml), methylene blue (0.01 mM), at 37°C) [Roehrig 2010]
IC50 in Homo sapiens: 0.005 mM for N-(4-hydroxy-1-naphthyl)propane-1,3-diaminium chloride (in potassium phosphate buffer (100 mM, pH 6.5) ascorbic acid (20 mM), catalase (200 units/ml), methylene blue (0.01 mM), at 37°C) [Roehrig 2010]; 0.0055 mM for 4-methoxy-1-naphthylamine (in potassium phosphate buffer (100 mM, pH 6.5) ascorbic acid (20 mM), catalase (200 units/ml), methylene blue (0.01 mM), at 37°C) [Roehrig 2010]; 0.0125 mM for 4-(methylamino)naphthalen-1-ol (in potassium phosphate buffer (100 mM, pH 6.5) ascorbic acid (20 mM), catalase (200 units/ml), methylene blue (0.01 mM), at 37°C) [Roehrig 2010]; 0.0125 mM for 4-(2-hydroxyethoxy)-1-naphthol (in potassium phosphate buffer (100 mM, pH 6.5) ascorbic acid (20 mM), catalase (200 units/ml), methylene blue (0.01 mM), at 37°C) [Roehrig 2010]; 0.015 mM for 5-(isopropylamino)quinolin-8-ol (in potassium phosphate buffer (100 mM, pH 6.5) ascorbic acid (20 mM), catalase (200 units/ml), methylene blue (0.01 mM), at 37°C) [Roehrig 2010]; 0.015 mM for 4-(cyclohexylamino)-1-naphthol (in potassium phosphate buffer (100 mM, pH 6.5) ascorbic acid (20 mM), catalase (200 units/ml), methylene blue (0.01 mM), at 37°C) [Roehrig 2010]; 0.016 mM for 4-(ethylamino)-1-naphthol (in potassium phosphate buffer (100 mM, pH 6.5) ascorbic acid (20 mM), catalase (200 units/ml), methylene blue (0.01 mM), at 37°C) [Roehrig 2010]; 0.025 mM for 4-(isobutylamino)-1-naphthol (in potassium phosphate buffer (100 mM, pH 6.5) ascorbic acid (20 mM), catalase (200 units/ml), methylene blue (0.01 mM), at 37°C) [Roehrig 2010]; 0.04 mM for 5-(ethylamino)quinolin-8-ol (in potassium phosphate buffer (100 mM, pH 6.5) ascorbic acid (20 mM), catalase (200 units/ml), methylene blue (0.01 mM), at 37°C) [Roehrig 2010]; 0.044 mM for N-(4-hydroxy-1-naphthyl)ethane-1,2-diaminium chloride (in potassium phosphate buffer (100 mM, pH 6.5) ascorbic acid (20 mM), catalase (200 units/ml), methylene blue (0.01 mM), at 37°C) [Roehrig 2010]; 0.05 mM for primaquine (in potassium phosphate buffer (100 mM, pH 6.5) ascorbic acid (20 mM), catalase (200 units/ml), methylene blue (0.01 mM), at 37°C) [Roehrig 2010]; 0.05 mM for 2-mercaptobenzothiazole (in potassium phosphate buffer (100 mM, pH 6.5) ascorbic acid (20 mM), catalase (200 units/ml), methylene blue (0.01 mM), at 37°C) [Roehrig 2010]; 0.05 mM for 5-chloro-1,3-benzothiazole-2(3H)-thione (in potassium phosphate buffer (100 mM, pH 6.5) ascorbic acid (20 mM), catalase (200 units/ml), methylene blue (0.01 mM), at 37°C) [Roehrig 2010]
IC50 in Homo sapiens: 0.05 mM for 1-(1,3-benzothiazol-2-ylsulfanyl)-N,N-dimethylmethanamine (in potassium phosphate buffer (100 mM, pH 6.5) ascorbic acid (20 mM), catalase (200 units/ml), methylene blue (0.01 mM), at 37°C) [Roehrig 2010]; 0.05 mM for 4-phenyl-1,3-thiazole-2-thiol (in potassium phosphate buffer (100 mM, pH 6.5) ascorbic acid (20 mM), catalase (200 units/ml), methylene blue (0.01 mM), at 37°C) [Roehrig 2010]; 0.06 mM for 5-phenyl-1H-1,2,3-triazole (in potassium phosphate buffer (100 mM, pH 6.5) ascorbic acid (20 mM), catalase (200 units/ml), methylene blue (0.01 mM), at 37°C) [Roehrig 2010]; 0.06 mM for (S)-2-amino-N-(4-hydroxynaphth-1-yl)propanamide (in potassium phosphate buffer (100 mM, pH 6.5) ascorbic acid (20 mM), catalase (200 units/ml), methylene blue (0.01 mM), at 37°C) [Roehrig 2010]; 0.07 mM for Dichlorophene (in potassium phosphate buffer (100 mM, pH 6.5) ascorbic acid (20 mM), catalase (200 units/ml), methylene blue (0.01 mM), at 37°C) [Roehrig 2010]; 0.09 mM for (R)-2-amino-N-(4-hydroxynaphth-1-yl)propanamide (in potassium phosphate buffer (100 mM, pH 6.5) ascorbic acid (20 mM), catalase (200 units/ml), methylene blue (0.01 mM), at 37°C) [Roehrig 2010]; 0.105 mM for 2-amino-N-(4-hydroxynaphth-1-yl)acetamide (in potassium phosphate buffer (100 mM, pH 6.5) ascorbic acid (20 mM), catalase (200 units/ml), methylene blue (0.01 mM), at 37°C) [Roehrig 2010]; 0.2 mM for 9-fluorenone (IC50 above 0.2 mM, in potassium phosphate buffer (100 mM, pH 6.5) ascorbic acid (20 mM), catalase (200 units/ml), methylene blue (0.01 mM), at 37°C) [Roehrig 2010]; 0.2 mM for N-(4-hydroxynaphthalen-1-yl)pyrrolidine-2-carboxamide (in potassium phosphate buffer (100 mM, pH 6.5) ascorbic acid (20 mM), catalase (200 units/ml), methylene blue (0.01 mM), at 37°C) [Roehrig 2010]; 0.4 mM for N-phenyl-p-phenylenediamine (in potassium phosphate buffer (100 mM, pH 6.5) ascorbic acid (20 mM), catalase (200 units/ml), methylene blue (0.01 mM), at 37°C) [Roehrig 2010]; 0.4 mM for 2-amino-3-hydroxy-N-(4-hydroxynaphthalen-1-yl)propanamide (in potassium phosphate buffer (100 mM, pH 6.5) ascorbic acid (20 mM), catalase (200 units/ml), methylene blue (0.01 mM), at 37°C) [Roehrig 2010]; 0.4 mM for 4-hydroxycarbazole (in potassium phosphate buffer (100 mM, pH 6.5) ascorbic acid (20 mM), catalase (200 units/ml), methylene blue (0.01 mM), at 37°C) [Roehrig 2010]; 0.5 mM for (3-hydroxyphenyl)(phenyl)methanone (in potassium phosphate buffer (100 mM, pH 6.5) ascorbic acid (20 mM), catalase (200 units/ml), methylene blue (0.01 mM), at 37°C) [Roehrig 2010]
IC50 in Homo sapiens: 0.68 mM for 3-(1H-1,2,3-triazol-5-yl)pyridine (in potassium phosphate buffer (100 mM, pH 6.5) ascorbic acid (20 mM), catalase (200 units/ml), methylene blue (0.01 mM), at 37°C) [Roehrig 2010]; 0.75 mM for quinolin-8-ol (in potassium phosphate buffer (100 mM, pH 6.5) ascorbic acid (20 mM), catalase (200 units/ml), methylene blue (0.01 mM), at 37°C) [Roehrig 2010]; 1 mM for 9-hydroxyfluorene (IC50 above 1.0 mM, in potassium phosphate buffer (100 mM, pH 6.5) ascorbic acid (20 mM), catalase (200 units/ml), methylene blue (0.01 mM), at 37°C) [Roehrig 2010]; 1 mM for N,N-dimethyl-1-[(4-phenyl-1,3-thiazol-2-yl)sulfanyl]methanamine (IC50 above 1.0 mM, in potassium phosphate buffer (100 mM, pH 6.5) ascorbic acid (20 mM), catalase (200 units/ml), methylene blue (0.01 mM), at 37°C) [Roehrig 2010]; 1 mM for 2-phenoxyaniline (IC50 above 1.0 mM, in potassium phosphate buffer (100 mM, pH 6.5) ascorbic acid (20 mM), catalase (200 units/ml), methylene blue (0.01 mM), at 37°C) [Roehrig 2010]; 1 mM for benzophenone (in potassium phosphate buffer (100 mM, pH 6.5) ascorbic acid (20 mM), catalase (200 units/ml), methylene blue (0.01 mM), at 37°C) [Roehrig 2010]; 1 mM for 4-phenyl-1,3-thiazol-2-amine (in potassium phosphate buffer (100 mM, pH 6.5) ascorbic acid (20 mM), catalase (200 units/ml), methylene blue (0.01 mM), at 37°C) [Roehrig 2010]; 1 mM for 4-(dimethylamino)naphthalen-1-ol (in potassium phosphate buffer (100 mM, pH 6.5) ascorbic acid (20 mM), catalase (200 units/ml), methylene blue (0.01 mM), at 37°C) [Roehrig 2010]; 0.003 mM for N-(1,3-benzodioxol-5-yl)-2-([5-(4-methylphenyl)[1,3]thiazolo[2,3-c][1,2,4]triazol-3-yl]sulfanyl)acetamide (pH 7.0, 22°C, IDO1) [Meininger 2011]; 0.0216 mM for methyl thiohydantoin-Trp (pH 7.0, 22°C, IDO1) [Meininger 2011]; 0.0826 mM for methyl thiohydantoin-Trp (pH 7.0, 22°C, IDO2) [Meininger 2011]; 0.25 mM for N-carbamoyl-2-([5-(4-methylphenyl)[1,3]thiazolo[2,3-c][1,2,4]triazol-3-yl]sulfanyl)acetamide (above, pH 7.0, 22°C, IDO1) [Meininger 2011]; 0.25 mM for 2-([5-(3-methoxyphenyl)[1,3]thiazolo[2,3-c][1,2,4]triazol-3-yl]sulfanyl)-N-(5-methyl-1,3-thiazol-2-yl)acetamide (above, pH 7.0, 22°C, IDO1) [Meininger 2011]; 0.25 mM for N-(1,3-benzodioxol-5-yl)-2-([5-(4-methylphenyl)[1,3]thiazolo[2,3-c][1,2,4]triazol-3-yl]sulfanyl)acetamide (above, pH 7.0, 22°C, IDO2) [Meininger 2011]; 0.25 mM for N-carbamoyl-2-([5-(4-methylphenyl)[1,3]thiazolo[2,3-c][1,2,4]triazol-3-yl]sulfanyl)acetamide (above, pH 7.0, 22°C, IDO2) [Meininger 2011]
IC50 in Homo sapiens: 0.25 mM for 2-([5-(3-methoxyphenyl)[1,3]thiazolo[2,3-c][1,2,4]triazol-3-yl]sulfanyl)-N-(5-methyl-1,3-thiazol-2-yl)acetamide (above, pH 7.0, 22°C, IDO2) [Meininger 2011]; 0.086 mM for 5-(2-chlorophenyl)-1H-1,2,3-triazole (pH 6.5, 37°C, recombinant enzyme) [Huang 2011]; 0.143 mM for 5-phenyl-1H-1,2,3-triazole (pH 6.5, 37°C, recombinant enzyme) [Huang 2011]; 0.148 mM for 5-(2-bromophenyl)-1H-1,2,3-triazole (pH 6.5, 37°C, recombinant enzyme) [Huang 2011]; 0.533 mM for 4-nitro-5-(4-nitrophenyl)-1H-1,2,3-triazole (pH 6.5, 37°C, recombinant enzyme) [Huang 2011]; 0.58 mM for 5-(4-fluorophenyl)-1H-1,2,3-triazole (pH 6.5, 37°C, recombinant enzyme) [Huang 2011]; 0.708 mM for 3-(1H-1,2,3-triazol-5-yl)pyridine (pH 6.5, 37°C, recombinant enzyme) [Huang 2011]; 0.817 mM for 5-(4-chlorophenyl)-1H-1,2,3-triazole (pH 6.5, 37°C, recombinant enzyme) [Huang 2011]; 1.028 mM for 5-(2-methoxyphenyl)-1H-1,2,3-triazole (pH 6.5, 37°C, recombinant enzyme) [Huang 2011]; 1.028 mM for 4-bromo-5-(4-methylphenyl)-1H-1,2,3-triazole (pH 6.5, 37°C, recombinant enzyme) [Huang 2011]; 1.256 mM for 5-(4-bromophenyl)-1H-1,2,3-triazole (pH 6.5, 37°C, recombinant enzyme) [Huang 2011]; 1.371 mM for 4-iodo-5-phenyl-1H-1,2,3-triazole (pH 6.5, 37°C, recombinant enzyme) [Huang 2011]; 2 mM for ethyl 1-(4-chlorophenyl)-1H-1,2,3-triazole-4-carboxylate (pH 6.5, 37°C, recombinant enzyme) [Huang 2011]; 2.57 mM for 1H-benzotriazole (pH 6.5, 37°C, recombinant enzyme) [Huang 2011]; 6 mM for 5-(4-methoxyphenyl)-1H-1,2,3-triazole (pH 6.5, 37°C, recombinant enzyme) [Huang 2011]; 0.000043 mM for 4-(methanesulfonyl)-N'-(3-methylphenyl)benzene-1-sulfonohydrazide (pH and temperature not specified in the publication) [Cheng 2014]; 0.000049 mM for N-[4-[2-(3-methylphenyl)hydrazinesulfonyl]phenyl]acetamide (pH and temperature not specified in the publication) [Cheng 2014]; 0.000051 mM for N-[4-[2-(4-methylphenyl)hydrazinesulfonyl]phenyl]acetamide (pH and temperature not specified in the publication) [Cheng 2014]; 0.000058 mM for N-[4-[2-(4-bromo-3-methylphenyl)hydrazinesulfonyl]phenyl]acetamide (pH and temperature not specified in the publication) [Cheng 2014]; 0.000059 mM for 4-cyano-N'-(3-methylphenyl)benzene-1-sulfonohydrazide (pH and temperature not specified in the publication) [Cheng 2014]; 0.000059 mM for N'-(3-methylphenyl)-4-[[5-(trifluoromethyl)pyridin-2-yl]oxy]benzene-1-sulfonohydrazide (pH and temperature not specified in the publication) [Cheng 2014]; 0.000061 mM for 4-[2-(4-bromophenyl)hydrazinesulfonyl]benzoic acid (pH and temperature not specified in the publication) [Cheng 2014]
IC50 in Homo sapiens: 0.000071 mM for N-[4-(2-phenylhydrazinesulfonyl)phenyl]acetamide (pH and temperature not specified in the publication) [Cheng 2014]; 0.000079 mM for N-[4-[2-(4-fluorophenyl)hydrazinesulfonyl]phenyl]acetamide (pH and temperature not specified in the publication) [Cheng 2014]; 0.00008 mM for N-[4-[2-(3-methylphenyl)hydrazinesulfonyl]benzoyl]glycine (pH and temperature not specified in the publication) [Cheng 2014]; 0.000085 mM for 4-bromo-N'-(4-bromophenyl)benzene-1-sulfonohydrazide (pH and temperature not specified in the publication) [Cheng 2014]; 0.00011 mM for N-[4-[2-(3-chloro-4-fluorophenyl)hydrazinesulfonyl]phenyl]acetamide (pH and temperature not specified in the publication) [Cheng 2014]; 0.000121 mM for methyl 3-[4-[2-(4-bromophenyl)hydrazinesulfonyl]phenyl]propanoate (pH and temperature not specified in the publication) [Cheng 2014]; 0.000122 mM for N-[4-[2-(3-fluorophenyl)hydrazinesulfonyl]phenyl]acetamide (pH and temperature not specified in the publication) [Cheng 2014]; 0.000125 mM for [4-[2-(4-bromophenyl)hydrazinesulfonyl]phenoxy]acetic acid (pH and temperature not specified in the publication) [Cheng 2014]; 0.000128 mM for N-[4-[2-(3-bromo-4-fluorophenyl)hydrazinesulfonyl]phenyl]acetamide (pH and temperature not specified in the publication) [Cheng 2014]; 0.00013 mM for N-[4-[2-(4-bromophenyl)hydrazinesulfonyl]phenyl]acetamide (pH and temperature not specified in the publication) [Cheng 2014]; 0.000132 mM for N-[4-[2-(4-bromophenyl)hydrazinesulfonyl]phenyl]butanamide (pH and temperature not specified in the publication) [Cheng 2014]; 0.000141 mM for 3-[4-[2-(4-bromophenyl)hydrazinesulfonyl]phenyl]propanoic acid (pH and temperature not specified in the publication) [Cheng 2014]; 0.000155 mM for N-[4-[2-(4-chlorophenyl)hydrazinesulfonyl]phenyl]acetamide (pH and temperature not specified in the publication) [Cheng 2014]; 0.000172 mM for N'-(4-bromophenyl)benzenesulfonohydrazide (pH and temperature not specified in the publication) [Cheng 2014]; 0.000176 mM for N'-(4-bromophenyl)-4-cyanobenzene-1-sulfonohydrazide (pH and temperature not specified in the publication) [Cheng 2014]; 0.000194 mM for N-[4-[2-(4-chloro-3-fluorophenyl)hydrazinesulfonyl]phenyl]acetamide (pH and temperature not specified in the publication) [Cheng 2014]; 0.000205 mM for N-[4-[2-(4-bromo-3-fluorophenyl)hydrazinesulfonyl]phenyl]acetamide (pH and temperature not specified in the publication) [Cheng 2014]; 0.000247 mM for N-[4-[2-(3,4-dichlorophenyl)hydrazinesulfonyl]phenyl]acetamide (pH and temperature not specified in the publication) [Cheng 2014]
IC50 in Homo sapiens: 0.000254 mM for N-[4-[2-(4-methoxyphenyl)hydrazinesulfonyl]phenyl]acetamide (pH and temperature not specified in the publication) [Cheng 2014]; 0.000255 mM for N-[4-[2-(3-bromophenyl)hydrazinesulfonyl]phenyl]acetamide (pH and temperature not specified in the publication) [Cheng 2014]; 0.000352 mM for N-[4-[2-(3,5-dichlorophenyl)hydrazinesulfonyl]phenyl]acetamide (pH and temperature not specified in the publication) [Cheng 2014]; 0.000608 mM for N-[4-[2-(2,4-difluorophenyl)hydrazinesulfonyl]phenyl]acetamide (pH and temperature not specified in the publication) [Cheng 2014]; 0.001431 mM for N'-(4-bromophenyl)-4-methoxybenzene-1-sulfonohydrazide (pH and temperature not specified in the publication) [Cheng 2014]; 0.001605 mM for N-(4-[2-[4-(trifluoromethyl)phenyl]hydrazinesulfonyl]phenyl)acetamide (pH and temperature not specified in the publication) [Cheng 2014]; 0.001746 mM for N-[4-[2-(3,5-difluorophenyl)hydrazinesulfonyl]phenyl]acetamide (pH and temperature not specified in the publication) [Cheng 2014]; 0.002475 mM for N-[4-[2-(4-sulfamoylphenyl)hydrazinesulfonyl]phenyl]acetamide (pH and temperature not specified in the publication) [Cheng 2014]; 0.005667 mM for N-[4-[2-(4-cyanophenyl)hydrazinesulfonyl]phenyl]acetamide (pH and temperature not specified in the publication) [Cheng 2014]; 0.000602 mM for 1-(3-[(4-acetyl-1-piperazinyl)carbonyl]benzyl)-1H-naphtho-[2,3-d][1,2,3]triazole-4,9-dione (pH 8.0, 37°C) [Wu 2015]; 0.00064 mM for 1-(3-[(4-methyl-1-piperazinyl)carbonyl]benzyl)-1H-naphtho-[2,3-d][1,2,3]triazole-4,9-dione (pH 8.0, 37°C) [Wu 2015]; 0.000767 mM for 1-(3-chlorobenzyl)-1H-naphtho[2,3-d][1,2,3]triazole-4,9-dione (pH 8.0, 37°C) [Wu 2015]; 0.000809 mM for 1-(2-methylbenzyl)-1H-naphtho[2,3-d][1,2,3]triazole-4,9-dione (pH 8.0, 37°C) [Wu 2015]; 0.000922 mM for 2-(4-[(4,9-dioxo-4,9-dihydro-1H-naphtho[2,3-d][1,2,3]-triazol-1-yl)methyl]phenyl)-N,N-diethylacetamide (pH 8.0, 37°C) [Wu 2015]; 0.000936 mM for 1-[3-(4-morpholinylcarbonyl)benzyl]-1H-naphtho[2,3-d]-[1,2,3]triazole-4,9-dione (pH 8.0, 37°C) [Wu 2015]; 0.000977 mM for 3-[(4,9-dioxo-4,9-dihydro-1H-naphtho[2,3-d][1,2,3]triazol-1-yl)methyl]-N,N-diethylbenzamide (pH 8.0, 37°C) [Wu 2015]; 0.000982 mM for 1-[4-(morpholin-4-ylcarbonyl)benzyl]-1H-naphtho[2,3-d]-[1,2,3]triazole-4,9-dione (pH 8.0, 37°C) [Wu 2015]; 0.001097 mM for 1-(4-[(4-acetylpiperazin-1-yl)carbonyl]benzyl)-1H-naphtho-[2,3-d][1,2,3]triazole-4,9-dione (pH 8.0, 37°C) [Wu 2015]; 0.001242 mM for 3-[(4,9-dioxo-4,9-dihydro-1H-naphtho[2,3-d][1,2,3]triazol-1-yl)methyl]benzoic acid (pH 8.0, 37°C) [Wu 2015]
IC50 in Homo sapiens: 0.001593 mM for 1-(4-[(4-methoxypiperidin-1-yl)carbonyl]benzyl)-1Hnaphtho[2,3-d][1,2,3]triazole-4,9-dione (pH 8.0, 37°C) [Wu 2015]; 0.00177 mM for 1-(4-methylbenzyl)-1H-naphtho[2,3-d][1,2,3]triazole-4,9-dione (pH 8.0, 37°C) [Wu 2015]; 0.001928 mM for 4-[(4,9-dioxo-4,9-dihydro-1H-naphtho[2,3-d][1,2,3]triazol-1-yl)methyl]-N,N-diethylbenzamide (pH 8.0, 37°C) [Wu 2015]; 0.002069 mM for 1-[4-[(4-methylpiperazin-1-yl)carbonyl]benzyl]-1H-naphtho-[2,3-d][1,2,3]triazole-4,9-dione (pH 8.0, 37°C) [Wu 2015]; 0.002323 mM for 4-[(4,9-dioxo-4,9-dihydro-1H-naphtho[2,3-d][1,2,3]triazol-1-yl)methyl]benzoic acid (pH 8.0, 37°C) [Wu 2015]; 0.002587 mM for 1-(4-fluorobenzyl)-1H-naphtho[2,3-d][1,2,3]triazole-4,9-dione (pH 8.0, 37°C) [Wu 2015]; 0.003163 mM for 1-(3-bromobenzyl)-1H-naphtho[2,3-d][1,2,3]triazole-4,9-dione (pH 8.0, 37°C) [Wu 2015]; 0.004612 mM for 1-[(3-methylphenyl)methyl]-1H-naphtho[2,3-d][1,2,3]triazole-4,9-dione (pH 8.0, 37°C) [Wu 2015]; 0.01 mM for 1-(4-bromobenzyl)-1H-naphtho[2,3-d][1,2,3]triazole-4,9-dione (above, pH 8.0, 37°C) [Wu 2015]; 0.01 mM for 1-[(4-chlorophenyl)methyl]-1H-naphtho[2,3-d][1,2,3]triazole-4,9-dione (above, pH 8.0, 37°C) [Wu 2015]; 0.0077 mM for galanal (pH 6.5, 37°C, recombinant His-tagged enzyme) [Yamamoto 2014]; 0.0041 mM for prostaglandin PGD2 (pH not specified in the publication, 37°C, inhibition of human monocytes) [Costabile 2017]; 0.0042 mM for prostaglandin PGJ2 (pH not specified in the publication, 37°C, inhibition of human monocytes) [Costabile 2017]; 0.0044 mM for 15-deoxy-DELTA12,14-prostaglandin (pH not specified in the publication, 37°C, inhibition of human monocytes) [Costabile 2017]; 0.0046 mM for prostaglandin DELTA12-PGJ2 (pH not specified in the publication, 37°C, inhibition of human monocytes) [Costabile 2017]; 0.0046 mM for prostaglandin PGE2 ethanolamide (pH not specified in the publication, 37°C, inhibition of human THP-1 cells) [Costabile 2017]; 0.0047 mM for prostaglandin PGD2 ethanolamide (pH not specified in the publication, 37°C, inhibition of human monocytes) [Costabile 2017]; 0.0049 mM for prostaglandin PGA2 (pH not specified in the publication, 37°C, inhibition of human monocytes) [Costabile 2017]; 0.0057 mM for prostaglandin PGD2 ethanolamide (pH not specified in the publication, 37°C, inhibition of human THP-1 cells) [Costabile 2017]; 0.006 mM for prostaglandin (19R)-hydroxy-PGE2 (pH not specified in the publication, 37°C, inhibition of human THP-1 cells) [Costabile 2017]; 0.0063 mM for prostaglandin PGE2 ethanolamide (pH not specified in the publication, 37°C, inhibition of human monocytes) [Costabile 2017]
IC50 in Homo sapiens: 0.0067 mM for prostaglandin 13,14-dihydro-15-oxo-PGE2 (pH not specified in the publication, 37°C, inhibition of human monocytes) [Costabile 2017]; 0.0067 mM for prostaglandin PGJ2 (pH not specified in the publication, 37°C, inhibition of human THP-1 cells) [Costabile 2017]; 0.0068 mM for prostaglandin 15-oxo-PGE2 (pH not specified in the publication, 37°C, inhibition of human monocytes) [Costabile 2017]; 0.0071 mM for prostaglandin PGF2beta (pH not specified in the publication, 37°C, inhibition of human monocytes) [Costabile 2017]; 0.0071 mM for prostaglandin DELTA12-PGJ2 (pH not specified in the publication, 37°C, inhibition of human THP-1 cells) [Costabile 2017]; 0.0072 mM for prostaglandin PGH2 (pH not specified in the publication, 37°C, inhibition of human THP-1 cells) [Costabile 2017]; 0.0074 mM for prostaglandin PGD2 (pH not specified in the publication, 37°C, inhibition of human THP-1 cells) [Costabile 2017]; 0.0074 mM for prostaglandin PGF2beta (pH not specified in the publication, 37°C, inhibition of human THP-1 cells) [Costabile 2017]; 0.0074 mM for prostaglandin 20-hydroxy PGE2 (pH not specified in the publication, 37°C, inhibition of human THP-1 cells) [Costabile 2017]; 0.0076 mM for prostaglandin 15-oxo-PGF2alpha (pH not specified in the publication, 37°C, inhibition of human THP-1 cells) [Costabile 2017]; 0.0078 mM for prostaglandin PGA2 (pH not specified in the publication, 37°C, inhibition of human THP-1 cells) [Costabile 2017]; 0.009 mM for prostaglandin 15-oxo-PGE2 (pH not specified in the publication, 37°C, inhibition of human THP-1 cells) [Costabile 2017]; 0.0092 mM for prostaglandin PGG2 (pH not specified in the publication, 37°C, inhibition of human THP-1 cells) [Costabile 2017]; 0.0095 mM for prostaglandin (19R)-hydroxy-PGE2 (pH not specified in the publication, 37°C, inhibition of human monocytes) [Costabile 2017]; 0.0096 mM for prostaglandin PGH2 (pH not specified in the publication, 37°C, inhibition of human monocytes) [Costabile 2017]; 0.01 mM for prostaglandin PGE2 (pH not specified in the publication, 37°C, inhibition of human THP-1 cells) [Costabile 2017]; 0.0112 mM for prostaglandin PGG2 (pH not specified in the publication, 37°C, inhibition of human monocytes) [Costabile 2017]; 0.0112 mM for prostaglandin 20-hydroxy PGE2 (pH not specified in the publication, 37°C, inhibition of human monocytes) [Costabile 2017]; 0.013 mM for 15-deoxy-DELTA12,14-prostaglandin (pH not specified in the publication, 37°C, inhibition of human THP-1 cells) [Costabile 2017]
IC50 in Homo sapiens: 0.0221 mM for prostaglandin PGE2 (pH not specified in the publication, 37°C, inhibition of human monocytes) [Costabile 2017]; 0.0231 mM for prostaglandin 15-oxo-PGF2alpha (pH not specified in the publication, 37°C, inhibition of human monocytes) [Costabile 2017]; 0.03 mM for prostaglandin 13,14-dihydro-15-oxo-PGE2 (pH not specified in the publication, 37°C, inhibition of human THP-1 cells) [Costabile 2017]; 0.0000461 mM for N-[4-[2-(4-bromophenyl)hydrazinesulfonyl]phenyl]-N'-(3-methoxyphenyl)urea (pH and temperature not specified in the publication) [Lin 2018]; 0.0000536 mM for N-[4-[2-(4-bromophenyl)hydrazinesulfonyl]phenyl]-N'-(3-methylphenyl)urea (pH and temperature not specified in the publication) [Lin 2018]; 0.0000607 mM for N-[4-[2-(4-bromophenyl)hydrazinesulfonyl]phenyl]-N'-(4-methoxyphenyl)urea (pH and temperature not specified in the publication) [Lin 2018]; 0.000065 mM for 3-[([4-[2-(4-bromophenyl)hydrazinesulfonyl]phenyl]carbamoyl)amino]benzoic acid (pH and temperature not specified in the publication) [Lin 2018]; 0.0000703 mM for N-[4-[2-(4-bromophenyl)hydrazinesulfonyl]phenyl]-N'-(4-methylphenyl)urea (pH and temperature not specified in the publication) [Lin 2018]; 0.0000726 mM for N-[4-[2-(4-bromophenyl)hydrazinesulfonyl]phenyl]-N'-[3-(1H-tetrazol-5-yl)phenyl]urea (pH and temperature not specified in the publication) [Lin 2018]; 0.0000787 mM for 2-[([4-[2-(4-bromophenyl)hydrazinesulfonyl]phenyl]carbamoyl)amino]benzoic acid (pH and temperature not specified in the publication) [Lin 2018]; 0.0000836 mM for 4-[([4-[2-(4-bromophenyl)hydrazinesulfonyl]phenyl]carbamoyl)amino]benzoic acid (pH and temperature not specified in the publication) [Lin 2018]; 0.000146 mM for N-[4-[2-(4-bromophenyl)hydrazinesulfonyl]phenyl]-N'-(3-cyanophenyl)urea (pH and temperature not specified in the publication) [Lin 2018]; 0.000157 mM for N-[4-[2-(4-bromophenyl)hydrazinesulfonyl]phenyl]-N'-butylurea (pH and temperature not specified in the publication) [Lin 2018]; 0.000161 mM for N-[4-[2-(4-bromophenyl)hydrazinesulfonyl]phenyl]-N'-cyclohexylurea (pH and temperature not specified in the publication) [Lin 2018]; 0.000184 mM for N-[4-[2-(4-bromophenyl)hydrazinesulfonyl]phenyl]-N'-(4-chlorophenyl)urea (pH and temperature not specified in the publication) [Lin 2018]; 0.000199 mM for 4-[([4-[2-(4-bromophenyl)hydrazinesulfonyl]phenyl]carbamoyl)amino]benzene-1-sulfonamide (pH and temperature not specified in the publication) [Lin 2018]; 0.0002 mM for 4-[([4-[2-(4-bromophenyl)hydrazinesulfonyl]phenyl]carbamoyl)amino]benzamide (pH and temperature not specified in the publication) [Lin 2018]
IC50 in Homo sapiens: 0.000203 mM for 4-[([4-[2-(4-bromophenyl)hydrazinesulfonyl]phenyl]carbamoyl)amino]benzene-1-sulfonamide (pH and temperature not specified in the publication) [Lin 2018]; 0.000207 mM for N-[4-[2-(4-bromophenyl)hydrazinesulfonyl]phenyl]-N'-[4-(1H-tetrazol-5-yl)phenyl]urea (pH and temperature not specified in the publication) [Lin 2018]; 0.00023 mM for N-[4-[2-(4-bromophenyl)hydrazinesulfonyl]phenyl]-N'-(3-chlorophenyl)urea (pH and temperature not specified in the publication) [Lin 2018]; 0.00048 mM for N-[4-[2-(4-bromophenyl)hydrazinesulfonyl]phenyl]-N'-(3-fluorophenyl)urea (pH and temperature not specified in the publication) [Lin 2018]; 0.001202 mM for propan-2-yl 4-[([4-[2-(4-bromophenyl)hydrazinesulfonyl]phenyl]carbamoyl)amino]benzoate (pH and temperature not specified in the publication) [Lin 2018]; 0.0026 mM for 4-(4-chlorophenyl)-1,3-thiazole-2(3H)-thione (pH 6.5, 22°C) [Balti 2017]; 0.0034 mM for 4-(4-bromophenyl)-1,3-thiazole-2(3H)-thione (pH 6.5, 22°C) [Balti 2017]; 0.0059 mM for 4-(4-methylphenyl)-1,3-thiazole-2(3H)-thione (pH 6.5, 22°C) [Balti 2017]; 0.024 mM for 4-phenyl-1,3-thiazole-2(3H)-thione (pH 6.5, 22°C) [Balti 2017]; 0.000022 mM for 3'-[[(2-chlorophenyl)carbamoyl]amino]-4-methoxy-4'-[(5,6,7,8-tetrahydronaphthalen-1-yl)oxy][1,1'-biphenyl]-3-carboxylic acid (pH and temperature not specified in the publication, cellular assay of kynurenine production) [Markwalder 2017]; 0.000049 mM for 4-methoxy-3'-[[(2-methylphenyl)carbamoyl]amino]-4'-[(5,6,7,8-tetrahydronaphthalen-1-yl)oxy][1,1'-biphenyl]-3-carboxylic acid (pH and temperature not specified in the publication, cellular assay of kynurenine production) [Markwalder 2017]; 0.00005 mM for 3'-[[(2-fluorophenyl)carbamoyl]amino]-4-methoxy-4'-[(5,6,7,8-tetrahydronaphthalen-1-yl)oxy][1,1'-biphenyl]-3-carboxylic acid (pH and temperature not specified in the publication, cellular assay of kynurenine production) [Markwalder 2017]; 0.00005 mM for 4-methoxy-3'-[[(4-methylphenyl)carbamoyl]amino]-4'-[2-methyl-3-[(prop-2-yn-1-yl)oxy]phenoxy][1,1'-biphenyl]-3-carboxylic acid (pH and temperature not specified in the publication, cellular assay of kynurenine production) [Markwalder 2017]; 0.000062 mM for 4-methoxy-3'-[(phenylcarbamoyl)amino]-4'-[(5,6,7,8-tetrahydronaphthalen-1-yl)oxy][1,1'-biphenyl]-3-carboxylic acid (pH and temperature not specified in the publication, cellular assay of kynurenine production) [Markwalder 2017]; 0.0001 mM for 4-methoxy-3'-[[(3-methylphenyl)carbamoyl]amino]-4'-[(5,6,7,8-tetrahydronaphthalen-1-yl)oxy][1,1'-biphenyl]-3-carboxylic acid (pH and temperature not specified in the publication, cellular assay of kynurenine production) [Markwalder 2017]
IC50 in Homo sapiens: 0.0001 mM for 4-methoxy-3'-[[(4-methylphenyl)carbamoyl]amino]-4'-[(5,6,7,8-tetrahydronaphthalen-1-yl)oxy][1,1'-biphenyl]-3-carboxylic acid (pH and temperature not specified in the publication, cellular assay of kynurenine production) [Markwalder 2017]; 0.00012 mM for 4'-(2-tert-butylphenoxy)-4-ethoxy-3'-[[(4-methylphenyl)carbamoyl]amino][1,1'-biphenyl]-3-carboxylic acid (pH and temperature not specified in the publication, cellular assay of kynurenine production) [Markwalder 2017]; 0.00016 mM for 4'-(2,3-dimethylphenoxy)-4-methoxy-3'-[[(4-methylphenyl)carbamoyl]amino][1,1'-biphenyl]-3-carboxylic acid (pH and temperature not specified in the publication, cellular assay of kynurenine production) [Markwalder 2017]; 0.00025 mM for 4'-(2-tert-butylphenoxy)-5-chloro-3'-[[(4-methylphenyl)carbamoyl]amino][1,1'-biphenyl]-3-carboxylic acid (pH and temperature not specified in the publication, cellular assay of kynurenine production) [Markwalder 2017]; 0.00028 mM for 4'-[(2,3-dihydro-1H-inden-4-yl)oxy]-4-methoxy-3'-[[(4-methylphenyl)carbamoyl]amino][1,1'-biphenyl]-3-carboxylic acid (pH and temperature not specified in the publication, cellular assay of kynurenine production) [Markwalder 2017]; 0.00033 mM for 4-methoxy-3'-[[(4-methylphenyl)carbamoyl]amino]-4'-(2-propylphenoxy)[1,1'-biphenyl]-3-carboxylic acid (pH and temperature not specified in the publication, cellular assay of kynurenine production) [Markwalder 2017]; 0.00034 mM for 4-methoxy-3'-[[(4-methylphenyl)carbamoyl]amino]-4'-[2-(propan-2-yl)phenoxy][1,1'-biphenyl]-3-carboxylic acid (pH and temperature not specified in the publication, cellular assay of kynurenine production) [Markwalder 2017]; 0.00035 mM for 4'-(2-tert-butylphenoxy)-4-methoxy-3'-[[(4-methylphenyl)carbamoyl]amino][1,1'-biphenyl]-3-carboxylic acid (pH and temperature not specified in the publication, cellular assay of kynurenine production) [Markwalder 2017]; 0.00054 mM for 4'-(2-ethylphenoxy)-4-methoxy-3'-[[(4-methylphenyl)carbamoyl]amino][1,1'-biphenyl]-3-carboxylic acid (pH and temperature not specified in the publication, cellular assay of kynurenine production) [Markwalder 2017]; 0.00057 mM for N-[4-(2-tert-butylphenoxy)[1,1'-biphenyl]-3-yl]-N'-(3-methylphenyl)urea (pH and temperature not specified in the publication, cellular assay of kynurenine production) [Markwalder 2017]; 0.00069 mM for 4'-(3-tert-butylphenoxy)-4-methoxy-3'-[[(4-methylphenyl)carbamoyl]amino][1,1'-biphenyl]-3-carboxylic acid (pH and temperature not specified in the publication, cellular assay of kynurenine production) [Markwalder 2017]

Enzyme: EC 1.13.11.52: indoleamine 2,3-dioxygenase.

References:
[John 2010] John, S.; Thangapandian, S.; Sakkiah, S.; Lee, K.W. Identification of potent virtual leads to design novel indoleamine 2,3-dioxygenase inhibitors: pharmacophore modeling and molecular docking studies (2010), Eur. J. Med. Chem., 45, 4004-4012.
[Yu 2010] Yu, C.J.; Zheng, M.F.; Kuang, C.X.; Huang, W.D.; Yang, Q. Oren-gedoku-to and its constituents with therapeutic potential in Alzheimers disease inhibit indoleamine 2, 3-dioxygenase activity in vitro (2010), J. Alzheimers Dis., 22, 257-266.
[Roehrig 2010] Roehrig, U.F.; Awad, L.; Grosdidier, A.; Larrieu, P.; Stroobant, V.; Colau, D.; Cerundolo, V.; Simpson, A.J.; Vogel, P.; Van den Eynde, B.J.; Zoete, V.; Michielin, O. Rational design of indoleamine 2,3-dioxygenase inhibitors (2010), J. Med. Chem., 53, 1172-1189.
[Meininger 2011] Meininger, D.; Zalameda, L.; Liu, Y.; Stepan, L.P.; Borges, L.; McCarter, J.D.; Sutherland, C.L. Purification and kinetic characterization of human indoleamine 2,3-dioxygenases 1 and 2 (IDO1 and IDO2) and discovery of selective IDO1 inhibitors (2011), Biochim. Biophys. Acta, 1814, 1947-1954.
[Huang 2011] Huang, Q.; Zheng, M.; Yang, S.; Kuang, C.; Yu, C.; Yang, Q. Structure-activity relationship and enzyme kinetic studies on 4-aryl-1H-1,2,3-triazoles as indoleamine 2,3-dioxygenase (IDO) inhibitors (2011), Eur. J. Med. Chem., 46, 5680-5687.
[Cheng 2014] Cheng, M.F.; Hung, M.S.; Song, J.S.; Lin, S.Y.; Liao, F.Y.; Wu, M.H.; Hsiao, W.; Hsieh, C.L.; Wu, J.S.; Chao, Y.S.; Shih, C.; Wu, S.Y.; Ueng, S.H. Discovery and structure-activity relationships of phenyl benzenesulfonylhydrazides as novel indoleamine 2,3-dioxygenase inhibitors (2014), Bioorg. Med. Chem. Lett., 24, 3403-3406 .
[Wu 2015] Wu, J.S.; Lin, S.Y.; Liao, F.Y.; Hsiao, W.C.; Lee, L.C.; Peng, Y.H.; Hsieh, C.L.; Wu, M.H.; Song, J.S.; Yueh, A.; Chen, C.H.; Yeh, S.H.; Liu, C.Y.; Lin, S.Y.; Yeh, T.K.; Hsu, J.T.; Shih, C.; Ueng, S.H.; Hung, M.S.; Wu, S.Y. Identification of substituted naphthotriazolediones as novel tryptophan 2,3-dioxygenase (TDO) inhibitors through structure-based virtual screening (2015), J. Med. Chem., 58, 7807-7819 .
[Yamamoto 2014] Yamamoto, R.; Yamamoto, Y.; Imai, S.; Fukutomi, R.; Ozawa, Y.; Abe, M.; Matuo, Y.; Saito, K. Effects of various phytochemicals on indoleamine 2,3-dioxygenase 1 activity galanal is a novel, competitive inhibitor of the enzyme (2014), PLoS ONE, 9, e88789 .
[Costabile 2017] Costabile, M.; Bassal, N.K.; Gerber, J.P.; Hughes, B.P. Inhibition of indoleamine 2,3-dioxygenase activity by fatty acids and prostaglandins A structure function analysis (2017), Prostaglandins Leukot. Essent. Fatty Acids, 122, 7-15 .
[Lin 2018] Lin, S.Y.; Yeh, T.K.; Song, J.S.; Hung, M.S.; Cheng, M.F.; Liao, F.Y.; Li, A.S.; Cheng, S.Y.; Lin, L.M.; Chiu, C.H.; Wu, M.H.; Lin, Y.J.; Hsiao, W.; Sun, M.; Wang, Y.H.; Huang, C.H.; Tang, Y.C.; Chang, H.H.; Huang, Z.T.; Chao, Y.S.; Shih, C.; Pan, S.L.; Wu, S.Y.; Kuo, C.C.; Ueng, S.H. 4-Bromophenylhydrazinyl benzenesulfonylphenylureas as indoleamine 2,3-dioxygenase inhibitors with in vivo target inhibition and anti-tumor efficacy (2018), Bioorg. Chem., 77, 600-607 .
[Balti 2017] Balti, M.; Plas, A.; Meinguet, C.; Haufroid, M.; Themans, Q.; Efrit, M.L.; Wouters, J.; Lanners, S. Synthesis of 4- and 5-arylthiazolinethiones as inhibitors of indoleamine 2,3-dioxygenase (2017), Bioorg. Med. Chem. Lett., 27, 3607-3610 .
[Markwalder 2017] Markwalder, J.A.; Seitz, S.P.; Blat, Y.; Elkin, L.; Hunt, J.T.; Pabalan, J.G.; Jure-Kunkel, M.N.; Vite, G.D.; Covello, K. Identification and optimization of a novel series of indoleamine 2,3-dioxygenase inhibitors (2017), Bioorg. Med. Chem. Lett., 27, 582-585 .